Kinetic measurements of one enzymatic reaction
Streptomyces galilaeus: aklavinone 7-L-rhodosaminyltransferase (EC 2.4.1.326).
  forward direction; rate law Michaelis-Menten; recombinant; pH 7.5, 25 °C; Km(Aklavinone) 3.5e-06 ± 3e-07 M, concentration(dTDP-2-deoxyfucose) 0.0016 M, concentration(Aklavinone) 1.5e-06 to 0.0002 M, kcat 0.003667 ± 0.0001667 s^-1, concentration(unknown compound) 5e-07 to 2.5e-06 M, concentration(AknT) 6e-05 M
  forward direction; rate law Michaelis-Menten; recombinant; pH 7.5, 25 °C; kcat 0.003667 ± 0.0001667 s^-1, concentration(unknown compound) 5e-07 to 2.5e-06 M, concentration(Aklavinone) 0.0001 M, Km(dTDP-2-deoxyfucose) 0.0002878 ± 2.3e-06 M, concentration(dTDP-2-deoxyfucose) 0 to 0.0016 M, concentration(AknT) 6e-05 M
  forward direction; rate law Michaelis-Menten; recombinant; pH 7.5, 25 °C; concentration(AknT) 0 to 8e-05 M, concentration(Aklavinone) 0.0001 M, Km(AknT) 3.12e-05 M, concentration(dTDP-2-deoxyfucose) 0.0016 M, concentration(unknown compound) 1e-05 M
Streptomyces galilaeus: aklavinone 7-L-rhodosaminyltransferase (EC 2.4.1.326), AknT (Q9L4U5), aknS (Q9L4U6). Source: AknT is an activating protein for the glycosyltransferase AknS in L-aminodeoxysugar transfer to the aglycone of aclacinomycin A (PMID 15911373).
  forward direction; activated by AknT; rate law Michaelis-Menten; recombinant; pH 7.5, 25 °C; concentration(unknown compound) 5e-06 M, concentration(dTDP-2-deoxyfucose) 0.0016 M, Km(AknT) 1.72e-05 M, concentration(Aklavinone) 0.0001 M, concentration(AknT) 0 to 8e-05 M
Streptomyces galilaeus: aklavinone 7-L-rhodosaminyltransferase (EC 2.4.1.326), aknS (Q9L4U6). Source: AknT is an activating protein for the glycosyltransferase AknS in L-aminodeoxysugar transfer to the aglycone of aclacinomycin A (PMID 15911373).
  forward direction; rate law Michaelis-Menten; recombinant; pH 7.5, 25 °C; concentration(dTDP-2-deoxyfucose) 0.0016 M, concentration(unknown compound) 5e-07 to 2.5e-06 M, concentration(Aklavinone) 0.0001 M, kcat 8.333e-05 s^-1
Streptomyces galilaeus: aklavinone 7-L-rhodosaminyltransferase (EC 2.4.1.326), aknS (Q9L4U6), AknT (Q9L4U5). Source: AknT is an activating protein for the glycosyltransferase AknS in L-aminodeoxysugar transfer to the aglycone of aclacinomycin A (PMID 15911373).
  forward direction; activated by AknT; rate law Michaelis-Menten; recombinant; pH 7.5, 25 °C; concentration(dTDP-2-deoxyfucose) 0.0016 M, concentration(AknT) 0 to 8e-05 M, concentration(Aklavinone) 0.0001 M, concentration(unknown compound) 2.5e-06 M, Km(AknT) 7.2e-06 M

Reaction: Aklavinone + dTDP-2-deoxyfucose <-> dTDP + 2-Deoxyfucosyl-aklavinone (SABIO-RK)